3beta-Hydroxy-4beta,14alpha-dimethyl-9beta,19-cyclo-5alpha-ergost-24(24(1))-en-4alpha-carboxylate
KEGG compound C22116

Properties:
- Formula: C31H50O3
- Exact mass: 470.3760
- Mol weight: 470.73

Reactions:
- 4alpha-Formyl-4beta,14alpha-dimethyl-9beta,19-cyclo-5alpha-ergost-24(24(1))-en-3beta-ol + 2 Ferrocytochrome b5 + Oxygen + 2 H+ <=> 3beta-Hydroxy-4beta,14alpha-dimethyl-9beta,19-cyclo-5alpha-ergost-24(24(1))-en-4alpha-carboxylate + 2 Ferricytochrome b5 + H2O (R12370, EC 1.14.18.10)
- 3beta-Hydroxy-4beta,14alpha-dimethyl-9beta,19-cyclo-5alpha-ergost-24(24(1))-en-4alpha-carboxylate + NAD+ <=> Cycloeucalenone + NADH + CO2 + H+ (R12371, EC 1.1.1.418)
- 24-Methylidenecycloartanol + 6 Ferrocytochrome b5 + 3 Oxygen + 6 H+ <=> 3beta-Hydroxy-4beta,14alpha-dimethyl-9beta,19-cyclo-5alpha-ergost-24(24(1))-en-4alpha-carboxylate + 6 Ferricytochrome b5 + 4 H2O (R12377, EC 1.14.18.10)

Pathways:
- Steroid biosynthesis (map00100)
- Metabolic pathways (map01100)
- Biosynthesis of secondary metabolites (map01110)

Modules:
- Phytosterol biosynthesis, squalene 2,3-epoxide => campesterol/sitosterol (M00917)

Classification:
- Lipids > ST  Sterol lipids > ST01 Sterols > ST0110 Cycloartanols and derivatives

Cross-references:
- PubChem: 405226308
